# Minpp1, multiple inositol polyphosphate histidine phosphatase 1 (Mus musculus)

Lipid-related gene in the LIPID MAPS Proteome Database (LMP004872). Gene ID 17330. UniProt Q9Z2L6.

Synonyms: AA408516
Alternate names: multiple inositol polyphosphate phosphatase 1; 2,3-BPG phosphatase; ins(1,3,4,5)P(4) 3-phosphatase; 2,3-bisphosphoglycerate 3-phosphatase; inositol (1,3,4,5)-tetrakisphosphate 3-phosphatase
Map Location: 19 C1 19 27.25 cM
EC Number: 3.1.3.62
Catalytic Activity: 2,3-bisphospho-D-glycerate + H(2)O = 2- phospho-D-glycerate + phosphate. {ECO:0000269 PubMed:10087200}.
Catalytic Activity: Myo-inositol hexakisphosphate + H(2)O = myo- inositol pentakisphosphate (mixed isomers) + phosphate. {ECO:0000269 PubMed:10087200}.
Function: Acts as a 2,3-bisphosphoglycerate 3-phosphatase, by mediating the dephosphorylation of 2,3-bisphosphoglycerate (2,3- BPG) to produce phospho-D-glycerate without formation of 3- phosphoglycerate (By similarity). Acts as a phosphoinositide 5- and phosphoinositide 6-phosphatase and regulates cellular levels of inositol pentakisphosphate (InsP5) and inositol hexakisphosphate (InsP6). May play a role in bone development (endochondral ossification). {ECO:0000250, ECO:0000269 PubMed:10938126}.
Similarity: Belongs to the histidine acid phosphatase family. MINPP1 subfamily. {ECO:0000305}.
Subcellular Location: Endoplasmic reticulum lumen {ECO:0000255 PROSITE-ProRule:PRU10138}. Cell membrane {ECO:0000305 PubMed:10938126}. Note=Also attached to the plasma membrane in erythrocytes. {ECO:0000305}.
Tissue Specificity: Widely expressed with highest levels in kidney, intestine, thymus and liver.
KEGG pathways: Inositol phosphate metabolism
BioCyc pathways: D-myo-inositol (1,3,4)-trisphosphate biosynthesis
Reactome pathways: Inositol phosphate metabolism; Synthesis of IPs in the ER lumen
GO function: acid phosphatase activity (IEA); bisphosphoglycerate 3-phosphatase activity (IEA); inositol hexakisphosphate 2-phosphatase activity (IEA)
GO component: endoplasmic reticulum (IEA); extracellular vesicular exosome (IEA); plasma membrane (IEA)
Domains: Histidine acid phosphatase, eukaryotic; Histidine phosphatase superfamily; Histidine phosphatase superfamily, clade-2